# Gamma-aminobutyric acid receptor subunit rho-1 (gene GABRR1, UniProt P24046, HMDBP08212, locus 6q14-q21|6q13-q16.3); also called GABA(A) receptor subunit rho-1, GABA(C) receptor

Organism: Homo sapiens
Location: Cell membrane; Multi-pass membrane protein; Multi-pass membrane protein; Cell junction; synapse; postsynaptic cell membrane
General function: Involved in ion transport
Specific function: GABA, the major inhibitory neurotransmitter in the vertebrate brain, mediates neuronal inhibition by binding to the GABA/benzodiazepine receptor and opening an integral chloride channel. Rho-1 GABA receptor could play a role in retinal neurotransmission
Domains: Neur_chan_LBD (PF02931), Neur_chan_memb (PF02932)

## Associated metabolites
Chloride ion; gamma-Aminobutyric acid; Lorazepam (PMID 20138190, 11752090, 18384456); Temazepam (PMID 18384456, 20138190); Clobazam (PMID 11752090, 18384456); Alpha-hydroxyalprazolam (PMID 18384456); Chlordiazepoxide (PMID 11752090, 18384456); Adinazolam (PMID 6320036, 6148400); Clorazepate (PMID 11752090, 18384456); Midazolam (PMID 11752090, 18384456); Flurazepam (PMID 11752090, 18384456); Halazepam (PMID 6738302, 2867566); Oxazepam (PMID 11752090, 18384456); Triazolam (PMID 11752090, 18384456); Clonazepam (PMID 11752090, 18384456); Estazolam (PMID 639854, 2889803); Bromazepam (PMID 18384456); Clotiazepam (PMID 18855614); Fludiazepam (PMID 2857046); Prazepam (PMID 7773620); Quazepam (PMID 3017690, 2892106); Cinolazepam (PMID 7849137); Nitrazepam (PMID 11752090, 18384456); Benzodiazepine

## Gene Ontology
Component: integral to membrane; postsynaptic membrane; cell part; intrinsic to membrane; membrane part; membrane
Function: transmembrane transporter activity; molecular transducer activity; gaba-a receptor activity; gaba receptor activity; extracellular ligand-gated ion channel activity; ligand-gated ion channel activity; ion channel activity; ion transmembrane transporter activity; substrate-specific transmembrane transporter activity; receptor activity; signal transducer activity; transporter activity; transmembrane receptor activity
Process: ion transport; transport; establishment of localization

## References
PMID 14574404, PMID 14702039, PMID 15489334, PMID 1849271